Organism: Francisella tularensis subsp. holarctica (strain FTNF002-00 / FTA)

Sub-pathway: UDP from UMP (UMPK route)
Step 1 of 1: Uridylate kinase, gene pyrH (FTA_0242), UniProt A7N9R6, EC 2.7.4.22
  UMP + ATP = UDP + ADP [RHEA:24400]
  Regulation: Inhibited by UTP.
  Location: Cytoplasm
  Function: Catalyzes the reversible phosphorylation of UMP to UDP.
  Evidence for the pathway: by sequence model

Sub-pathway: CTP from UDP
Step 2 of 2: CTP synthase, gene pyrG (FTA_1386), UniProt A7ND08, EC 6.3.4.2
  UTP + L-glutamine + ATP + H2O = CTP + L-glutamate + ADP + phosphate + 2 H(+) [RHEA:26426]
  L-glutamine + H2O = L-glutamate + NH4(+) [RHEA:15889]
  UTP + NH4(+) + ATP = CTP + ADP + phosphate + 2 H(+) [RHEA:16597]
  Regulation: Allosterically activated by GTP, when glutamine is the substrate; GTP has no effect on the reaction when ammonia is the substrate. The allosteric effector GTP functions by stabilizing the protein conformation that binds the tetrahedral intermediate(s) formed during glutamine hydrolysis. Inhibited by the product CTP, via allosteric rather than competitive inhibition.
  Evidence for the pathway: by sequence model

Pathway: CTP biosynthesis via de novo pathway (pyrimidine metabolism) in Francisella tularensis subsp. holarctica (strain FTNF002-00 / FTA).
